# Beta-catenin
Organism: Homo sapiens
Source: UniProt family, family

Members (9):
- ARVCF, CTNNB1, CTNND1, CTNND2, JUP, PKP1, PKP2, PKP3, PKP4